Data on one enzyme class from the literature (BRENDA) (part 2 of 2)

Function:
- Kar3, a microtubule minus-end-directed kinesin-14, dimerizes with either Vik1 or Cik1. The C-terminal globular domain of Vik1 exhibits the structure of a kinesin motor domain and binds microtubules independently of Kar3 but lacks a nucleotide binding site. The tight binding of Kar3 to the microtubule destabilizes the Vik1 interaction with the microtubule, positioning Kar3Vik1 for the start of the powerstroke. Rapid ATP binding to Kar3 is associated with rotation of the coiled-coil stalk, and the post-powerstroke ATP hydrolysis at 26/s is independent of Vik1, providing further evidence that Vik1 rotates with the coiled coil during the powerstroke. Detachment of Kar3Vik1 from the microtubule completes the cycle and allows the motor to return to its initial conformation; Saccharomyces cerevisiae [Chen 2012]
- the C-terminal segment of the kinesin-14 subfamily is formed by residues that extend beyond the a6 helix; Drosophila melanogaster [Szczesna 2012]
- evolution (Ncd is a member of kinesin superfamily, kinesin-14 subfamily motors that uses the power stroke, a lever-like pivoting action of a long and stiff element, to exert force and generate movement); Drosophila melanogaster [Szczesna 2012]
- evolution (enzyme KifC3 is a C-terminal kinesin of the kinesin-14 family); Homo sapiens [Dietrich 2013]
- evolution (kinesin-14 represents a subfamily of kinesins that are nonprocessive, promote microtubule (MT)2 minus-end-directed force generation, and contain C-terminal motor domains that are dimerized through an N-terminal coiled coil. Kinesin-14s use an microtubule minus-end-directed rotation or bending of the coiled-coil stalk to generate force); Saccharomyces cerevisiae [Chen 2012]
- malfunction (knockdown of KifC3 using RNAi results in an increase of cells with perinuclear-clustered peroxisomes, indicating enhanced minus-end directed motility of peroxisomes leading to peroxisomal clustering at the microtubule-organizing center. The peroxisomal phenotype is cell cycle phase independent, while microtubules are essential for phenotype formation); Homo sapiens [Dietrich 2013]
- metabolism (compared to dynein, representing a minus-motor and therefore transporting cargoes to the cell center, the kinesin's direction of transport is dependent on the position of their motor domain. C-kinesins are typically minus-motors. Transport of peroxisomes along microtubules in mammalian cells occurs by the motor proteins cytoplasmic dynein and kinesin-1 The enzyme KifC3 knockdown also affects the morphology of mitochondria and endoplasmic reticulum, phenotype); Homo sapiens [Dietrich 2013]
- metabolism (key differences in the ATPase cycles of Kar3Vik1 and Kar3Cik1, these two motors have distinctive biological functions); Saccharomyces cerevisiae [Chen 2012]
- physiological function (Kif18A regulates spindle microtubules through its dual functionality, with microtubule-based stepping and regulation of microtubule dynamics); Homo sapiens [Locke 2017]
- physiological function (KifC3 is able to bind to microtubules and most likely functions as a microtubule motor protein. Enzyme KifC3 may play a regulatory role in minus-end directed peroxisomal transport for example by blocking the motor function of dynein at peroxisomes); Homo sapiens [Dietrich 2013]
- physiological function (Ncd is a member of kinesin-14 subfamily motors that uses the power stroke, a lever-like pivoting action of a long and stiff element, to exert force and generate movement, the Ncd C-terminus is crucial in this process modulating the interaction of the motor with the microtubule. Ncd is a retrograde motor that participates in spindle assembly by generating microtubule-microtubule sliding in an orientation dependent manner); Drosophila melanogaster [Szczesna 2012]
- physiological function (can form microtubule asters without additional factors); Xenopus laevis [Hentrich 2010]
- physiological function (the non-processive minus-end-directed kinesin-14 Ncd is involved in the organization of the microtubule network during mitosis. Only one of the two domains is involved in the interaction with the microtubules); Drosophila melanogaster [Kocik 2009]
- physiological function (the only known function of Kar3Vik1 is to cross-link parallel microtubules at the spindle poles during mitosis. Kinesin Kar3Vik1 binds across adjacent microtubule protofilaments and uses a minus-end-directed powerstroke to drive ATP-dependent motility); Saccharomyces cerevisiae [Chen 2012]
- physiological function Kar3 is a kinesin motor that facilitates chromosome segregation during cell division; Saccharomyces cerevisiae [Hou 2010]

Localisation:
- endogenous KifC3 as well as overexpressed KifC3 cannot be detected at peroxisomes. Overall peroxisomal distribution is not affected by overexpression of either human KifC3; Homo sapiens [Dietrich 2013]
- centrosome; Cricetulus griseus [Matuliene 1999]
- cytoplasm; Homo sapiens, Dictyostelium sp., Bos taurus, Mus musculus, Rattus norvegicus [Lombillo 1995, Shimizu 1995, Thrower 1995, Blocker 1997]
- cytosol; Xenopus laevis [Lane 1999]
- membrane (associated with Triton X-100 insoluble membrane organelles); Mus musculus [Noda 2001]
- microtubule; Drosophila sp. (in: flies), Drosophila melanogaster, Homo sapiens [Shimizu 1995, Szczesna 2012, Dietrich 2013]
- microtubule (binding-site of Ncd on microtubule); Drosophila sp. (in: flies) [Song 1996]
- microtubule (cortical microtubule); Gossypium hirsutum [Preuss 2004]
- microtubule (growing tip of centrosomal microtubule); Drosophila melanogaster [Goshima 2005]
- microtubule (ncd motor domain interacts with both alpha- and beta-tubulin); Drosophila sp. (in: flies) [Walker 1995]
- microtubule (tight binding of Kar3 to the microtubule); Saccharomyces cerevisiae [Chen 2012]
- nucleus; Cricetulus griseus, Rattus norvegicus [Matuliene 1999, Friedman 2008]

Source tissue:
- ubiquitous expression; Homo sapiens [Dietrich 2013]
- A-549 cell; Homo sapiens [Dietrich 2013]
- brain; Bos taurus, Rattus norvegicus, Mus musculus [Shimizu 1995, Blocker 1997, Sablin 1998, Noda 2001]
- CV-1 cell; Chlorocebus aethiops [Khodjakov 2003]
- egg; Xenopus laevis [Lane 1999, Thrower 1995, Cai 2009]
- embryo; Xenopus laevis, Drosophila melanogaster [Lane 1999, Mackey 2000]
- fibroblast; Homo sapiens [Dietrich 2013]
- kidney; Rattus norvegicus [Blocker 1997]
- kidney (predominantly, tubular epithelial and MDCK II cells); Mus musculus [Noda 2001]
- macrophage; Gallus gallus, Mus musculus [Blocker 1997]
- ovary; Mus musculus [Noda 2001]
- Pt-K2 cell; Potorous tridactylus [Khodjakov 2003]
- SCHNEIDER-2 cell; Drosophila melanogaster [Goshima 2005]
- testis; Mus musculus, Rattus norvegicus [Noda 2001, Friedman 2008]

Variants:
- a deletion in the motor domain in one of the subunits resulting in a single-headed molecule, NcN, resulting in a low affinity for microtubules. Mutated homodimers have no microtubule-activated ATPase and no motility, whereas NcN have motility comparable with that of the wild-type Ncd; Drosophila melanogaster [Kocik 2009]
- construction of a single-headed Ncd heterodimer in which one polypeptide consists of an intact Ncd catalytic core and neck (residues 280700) and the second polypeptide consists of the neck region alone (residues 281347). This motor elicits microtubule gliding at a velocity comparable to that of the normal twoheaded Ncd homodimer with a similar ATPase kcat-value; Drosophila melanogaster [Endres 2006]
- enzyme knockdown using KifC3-mRNA targeting siRNA causing reduced KifC3 function in peroxisomal motility, the peroxisomal KifC3 knockdown phenotype depends on microtubules, is independent of the cell phase and also affects the morphology of mitochondria and endoplasmic reticulum; Homo sapiens [Dietrich 2013]
- overexpression of full-length enzyme, accumulation in the apical sub-plasma membrane region. COOH-terminal deletion mutant lacking amino acids 1-515, distribution of enzyme homogenously throughout the cytoplasm; Mus musculus [Noda 2001]
- production of four Ncd mutants in which the C-terminus is altered or deleted, analysis of mutant affinity to the microtubule, steady-state ATPase and gliding velocity in multiple motor assays: the mutations have a dramatic effect on all three parameters measured, suggesting that the C-terminal residues of Ncd play an important role in modulating the interaction of the motor with the microtubule. In the first of the mutants, Ncd670, the entire C-terminal segment is deleted. In mutant Ncd679, the basic fragment spanning aa 671679 is left intact whereas the last 21 aa are deleted. In mutant Ncd700SG the basic fragment is replaced by the sequence GGSGGSGGS, which is uncharged and flexible. In the fourth construct NcdM672N, the hydrophobic Met672 is substituted by a small and polar Asn; Drosophila melanogaster [Szczesna 2012]
- truncated versions: residue 250-700 (wild type), residue 346-700 (motor domain 700), residue 250-670 (Ncd670), residue 346-700 (motor domain 670), residue 250-679 (Ncd679), residue 250-670 + GGSGGSGGS + 680-700 (Ncd700SG, residue 671-679 replaced by sequence GGSGGSGGS), residue 250-670 with M672N exchange (NcdM672N); Drosophila melanogaster [Szczesna 2012]
- E585A (the mutated amino acids are key residues that are involved in the mediation of structural changes in the head that follow the hydrolysis of the nucelotide. The mutant retains the basal, very low ATPase activity but shows negligible microtubule-stimulated ATPase); Drosophila melanogaster [Kocik 2009]
- E585D (the mutated amino acids are key residues that are involved in the mediation of structural changes in the head that follow the hydrolysis of the nucelotide. The mutant retains the basal, very low ATPase activity but shows negligible microtubule-stimulated ATPase); Drosophila melanogaster [Kocik 2009]
- G347A (binds poorly to microtubules in gliding assays, reduced microtubule gliding velocity); Drosophila melanogaster [Yun 2003]
- G347T (binds poorly to microtubules in gliding assays, reduced microtubule gliding velocity); Drosophila melanogaster [Yun 2003]
- M672N (site-directed mutagenesis, the mutation has a negligible effect on microtubule binding in the absence of nucleotides although substantially changed the Kd(MT) in the presence of AMPPNP); Drosophila melanogaster [Szczesna 2012]
- N593K (inactive); Homo sapiens [Cai 2009]
- N600K (a decoupling mutant, Asn600 is essential for integrity of the Ncd dimeric structure and transmission of conformational changes from the switch region to the microtubule-binding site. The mutant retains the basal, very low ATPase activity but shows negligible microtubule-stimulated ATPase); Drosophila melanogaster [Kocik 2009]
- N600K (may bind ADP less stably than wild-type, crystallization data); Drosophila melanogaster [Yun 2003]
- N600K (mutant lacks directional preference. Mutant shows unstable nucleotide-dependent conformations of its coiled coil); Drosophila melanogaster [Endres 2006]
- R552A (the mutated amino acids are key residues that are involved in the mediation of structural changes in the head that follow the hydrolysis of the nucelotide. The mutant retains the basal, very low ATPase activity but shows negligible microtubule-stimulated ATPase); Drosophila melanogaster [Kocik 2009]
- T436S (the mutant enzyme permits more rapid nucleotide exchange and moves more slowly along microtubles in gliding assays); Drosophila melanogaster [Heuston 2010]

Subunits:
- Cik1 and Kar3 stalk regions preferentially associate with one another rather than forming homodimers. Kar3/Cik1 moves on microtubules at 0.002-0.0024 mm/min, 2-5fold faster than Kar3, and destabilizes microtubules at the lagging ends. Structural changes in Kar3 upon dimerization with Cik1 alter the motor velocity and likely regulate Kar3 activity in vivo; Saccharomyces cerevisiae [Chu 2005]
- domains 252-272, 276-330, and 336-346 on the C-terminal side of the stalk region have a relatively high potential to form coiled coils, although they are not self-sustaining individually. Residues S331 and R335 may act as a breaking point for alpha-helix continuity; Drosophila melanogaster [Ito 2006]
- x * 112000, deduced from gene sequence, x * 120000, SDS-PAGE; Gossypium hirsutum [Preuss 2004]
- dimer; Drosophila melanogaster, Schizosaccharomyces pombe, Xenopus laevis [Mackey 2000, Braun 2009, Szczesna 2012, Hentrich 2010]
- dimer (2 * 50839, MALDI-TOF MS, the monomer is immobile whereas the fully dimeric KLP-15 construct supports gliding at 0.0023 mm per min and moves towards microtubule minus end); Caenorhabditis elegans [Robin 2005]
- dimer (Pkl1 has a predicted coiled-coil region at amino acid residues 196-481, suggesting that the native form of Pkl1 is at least dimeric); Schizosaccharomyces pombe [Furuta 2008]
- dimer (crystallization data); Drosophila melanogaster [Yun 2003]
- dimer (ncd polypeptide expressed in Escherichia coli); Drosophila melanogaster [Shimizu 1995, Sablin 1998]
- heterodimer (although the heterodimers have one fully active and one inactive head, the ATPase and motility of Ncd heterodimers vary dramatically, clearly demonstrating that interactions between motor domains exist in Ncd); Drosophila melanogaster [Kocik 2009]
- heterodimer (truncated subunits, predicted 95892 Da (52833 Da + 43059 Da)); Saccharomyces cerevisiae [Chen 2011]
- heterodimer unlike many members of the kinesin superfamily, Kar3 forms a hetereodimer with non-motor protein Vik1 or Cik1 in vivo. The heterodimers show ATP-driven minus-end directed motility along a microtubule lattice, and also serve a depolymerase at the microtubule ends; Saccharomyces cerevisiae [Hou 2010]
- homodimer; Drosophila melanogaster [Szczesna 2012]
- homodimer (mutated homodimers have no microtubule-activated ATPase and no motility, whereas NcN have motility comparable with that of the wild-type Ncd); Drosophila melanogaster [Kocik 2009]
- monomer; Drosophila melanogaster, Saccharomyces cerevisiae [Song 1996, Mackey 2000]

Molecular weight:
- 105000 Da (ncd-Nkin chimaera, gel filtration); Neurospora crassa [Henningsen 1997]
- 112000 Da (x * 112000, deduced from gene sequence, x * 120000, SDS-PAGE); Gossypium hirsutum [Preuss 2004]
- 120000 Da (x * 112000, deduced from gene sequence, x * 120000, SDS-PAGE); Gossypium hirsutum [Preuss 2004]
- 15000 Da (His6Kar3/Cik1-S tag protein, gel filtration); Saccharomyces cerevisiae [Chu 2005]
- 182000 Da (theoretical molecular weight); Schizosaccharomyces pombe [Braun 2009]
- 31200 Da (calculated from predicted amino acid sequence); Homo sapiens [Thrower 1995]
- 38910 Da (Kar3, molecular mass calculated from the amino acid sequence predicted from the nucleic acid sequence); Saccharomyces cerevisiae [Song 1996]
- 41600 Da (ncd, molecular mass calculated from the amino acid sequence predicted from the nucleic acid sequence); Drosophila melanogaster [Song 1996]
- 46150 Da (recombinant truncated KAR3, sequence calculation); Saccharomyces cerevisiae [Chen 2012]
- 50839 Da (2 * 50839, MALDI-TOF MS, the monomer is immobile whereas the fully dimeric KLP-15 construct supports gliding at 0.0023 mm per min and moves towards microtubule minus end); Caenorhabditis elegans [Robin 2005]
- 73000 Da (ncd polypeptide, SDS-PAGE); Drosophila melanogaster [Shimizu 1995]
- 74000 Da (gel filtration); Mus musculus, Rattus norvegicus [Blocker 1997]
- 80000 Da; Drosophila melanogaster [Middleton 1994]
- 80000 Da (Kar3p, SDS-PAGE); Saccharomyces cerevisiae [Middleton 1994]
- 80000 Da (ncd); Drosophila melanogaster [Shimizu 1995]
- 85000-90000 Da (dynein, SDS-PAGE); Xenopus laevis [Lane 1999]
- 87400 Da (gel filtration); Homo sapiens [Thrower 1995]
- 88880 Da (recombinant Kar3Vik1 heterodimer, sequence calculation); Saccharomyces cerevisiae [Chen 2012]
- 94000 Da (gel filtration); Caenorhabditis elegans [Robin 2005]

pH optimum:
- 7; Drosophila sp. (in: flies) [Shimizu 1995]
- 7 (ncd and cytoplasmic dynein); Drosophila melanogaster [Shimizu 1995]
- 7.2 (assay at); Drosophila melanogaster, Saccharomyces cerevisiae [Kocik 2009, Szczesna 2012, Chen 2012]

Temperature optimum:
- 25 °C (assay at); Drosophila melanogaster, Saccharomyces cerevisiae [Kocik 2009, Szczesna 2012, Chen 2012]

pI:
- 10 (theoretical pI-value); Schizosaccharomyces pombe [Braun 2009]
- 7.1 (calculated from amino acid sequence); Gossypium hirsutum [Preuss 2004]

Storage:
- -80°C, 0.3 M NaCl, stored in liquid nitrogen; Drosophila melanogaster [Shimizu 1995]

Crystal structure:
- dimeric ncd, crystals with the C222(1) space group; Drosophila melanogaster [Kozielski 1999]
- hanging drops,room temperature, PEG 8000; Drosophila melanogaster [Heuston 2010]
- motor domain MgADP complex, hanging drop vapor diffusion method, room temperature, 14% PEG 3350, pH 8.5; Eremothecium gossypii [Duan 2012]
- mutant N600K; Drosophila melanogaster [Yun 2003]
- structure of microtubules decorated with Kar3 in the nucleotide-free state, as well as with ADP and 5'-adenylyl-beta,gamma-imidotriphosphate. The empty motor shows large structural changes, including melting of the switch II helix alpha4, closure of nucleotide-binding pocket, and changes in the central beta sheet. Structural changes in switch II control interactions of the Kar3 head with its neck and are transmitted via changes in the central beta sheet of the motor; Saccharomyces cerevisiae [Hirose 2006]
- upon ATP binding, a coiled-coil mechanical element of microtubule-bound Ncd rotates about 79° towards the minus end; Drosophila melanogaster [Endres 2006]

Cloning:
- baculovirus constructs encoding the entire CHO2 molecule expressed in Sf9 cells; Cricetulus griseus [Sharp 1997]
- claret segregation protein cloned and expressed in bacteria; Drosophila melanogaster [Walker 1990]
- DNA sequence analysis of KAR3, Kar3 cloned and expressed in Escherichia coli BL21(DE3)pLysS as fusion protein with glutathione S-transferase, GST-Kar3; Saccharomyces cerevisiae [Endow 1994]
- expressed in Escherichia coli BL21 cells; Schizosaccharomyces pombe [Braun 2009]
- expressed in Escherichia coli BL21 Star (DE3) or BL21-CodonPlus (DE3) RIL cells; Schizosaccharomyces pombe [Furuta 2008]
- expressed in Escherichia coli BL21(DE3) pLys strain; Drosophila melanogaster [Kocik 2009]
- expressed in HeLa cells; Homo sapiens [Cai 2009]
- expressed in Sf9 insect cells; Xenopus laevis [Cai 2009]
- expression in Escherichia coli; Saccharomyces cerevisiae [Hirose 2006]
- His tagged truncated proteins (e.g. wild type, residue 250-700) expressed in Escherichia coli; Drosophila melanogaster [Szczesna 2012]
- His6Kar3/Cik1-S tag protein; Saccharomyces cerevisiae [Chu 2005]
- KAR3 gene cloned, Kar3p overexpressed in Escherichia coli; Saccharomyces cerevisiae [Middleton 1994]
- KLP-15 constructs with different length extensions preceding the motor domain are expressed in Escherichia coli; Caenorhabditis elegans [Robin 2005]
- motor domain (Leu363-Arg709) expressed in Escherichia coli BL21(DE3)-RIL CodonPlus; Eremothecium gossypii [Duan 2012]
- motor domain construct MC6 is expressed in Escherichia coli; Drosophila sp. (in: flies) [Song 1996]
- PCR from a ncd cDNA, ncd cloned, polypeptide expressed in Escherichia coli; Drosophila melanogaster [Shimizu 1995]
- pET-ncd, ncd cloned and expressed in Escherichia coli; Drosophila melanogaster [McDonald 1990]
- pET/MC1 and pET/MC6 encoding dimeric and monomeric ncd expressed in Escherichia coli Bl21(DE3); Drosophila melanogaster [Mackey 2000]
- pt7-7, PCR amplification, chimaera of ncd and Neurospora kinesin, cloned and expressed in Escherichia coli Bl21; Neurospora crassa [Henningsen 1997]
- recombinant expression of N-terminally His-tagged wild-type and mutant enzymes in Escherichia coli; Drosophila melanogaster [Szczesna 2012]
- recombinant expression of truncated KAR3, coexpression of Kar3 and Vik1 in Escherichia coli strain BL21-CodonPlus(DE)-RIL yielding a Kar3Vik1 heterodimer that forms through the GCN4 leucine zipper; Saccharomyces cerevisiae [Chen 2012]
- residues H293-K700 for crystallization, GST fusion protein (residues K210-K700) for biochemical and motility assays expressed in Escherichia coli BL21(DE3)pLysS or Rosetta2(DE3)pLysS; Drosophila melanogaster [Heuston 2010]
- the gene encoding the enzyme is located on chromosome 16q13-q21, transient overexpression of enzyme KifC3 in COS-7 cells, KifC3 is localized near the nucleus and concentrated at perinuclear microtubule organizing center, overexpression of KifC3 did not affect peroxisomal distribution. Coexpression with human Myc-tagged PEX1; Homo sapiens [Dietrich 2013]
- truncated KAR3 (Lys268-Lys729) and truncated CIK1 (Lys252-Asp594) coexpressed in Escherichia coli BL21-CodonPlus(DE3)-RIL yielding a heterodimer; Saccharomyces cerevisiae [Chen 2011]
- truncated proteins and GFP fusion proteins expressed in Sf9 cells and in Escherichia coli BL21-RIL; Xenopus laevis [Hentrich 2010]

Purification:
- 6His-tagged full-length Klp2. a Klp2 protein lacking the motor domain (Klp2-tail) and a Klp2 protein containing only the motor domain and a short coiled coil to mediate dimerization (Klp2-motor) are purified by ammonium sulfate precipitation and HisTrapHP column chromatography; Schizosaccharomyces pombe [Braun 2009]
- fusion protein GST-Kar3; Saccharomyces cerevisiae [Endow 1994]
- glutathione Sepharose column chromatography; Homo sapiens [Cai 2009]
- GST-bind resin chromatography and NAP-5 gel filtration; Schizosaccharomyces pombe [Furuta 2008]
- His6Kar3/Cik1-S tag protein; Saccharomyces cerevisiae [Chu 2005]
- immobilized metal ion affinity chromatography (Ni2+); Drosophila melanogaster [Szczesna 2012]
- immobilized metal ion affinity chromatography (Ni2+), gel filtration; Xenopus laevis [Hentrich 2010]
- ion exchange chromatography (SP Sepharose) and ion exchange chromatography (MonoQ) or gel filtration; Drosophila melanogaster [Heuston 2010]
- MC1 and MC6; Drosophila melanogaster [Mackey 2000]
- mutated protein molecules carrying point mutations in one of the heads, thus producing heterodimeric motors; Drosophila melanogaster [Kocik 2009]
- ncd-Nkin chimaera; Neurospora crassa [Henningsen 1997]
- partial, recombinant protein, expressed in Escherichia coli; Drosophila melanogaster [McDonald 1990, Shimizu 1995]
- partially; Homo sapiens [Thrower 1995]
- recombinant N-terminally His-tagged wild-type and mutant enzymes from Escherichia coli; Drosophila melanogaster [Szczesna 2012]

Renaturation:
- analysis of thermal and urea-induced unfolding of dimeric peptide fragments for identification of coiled coils; Drosophila melanogaster [Ito 2006]

Enzyme: EC 5.6.1.4: minus-end-directed kinesin ATPase.
Names used:
- AgKar3; Eremothecium gossypii [Duan 2012]
- ATK1; Arabidopsis thaliana [Marcus 2002]
- C-terminal kinesin; Homo sapiens [Dietrich 2013]
- C-terminal motor kinesin; Cricetulus griseus, Drosophila sp. (in: flies), Homo sapiens, Schizosaccharomyces pombe, Saccharomyces sp., Aspergillus sp. [Endow 1995]
- CHO1/MKLP1; Cricetulus griseus [Sharp 1997]
- CHO2; Cricetulus griseus [Sharp 1997, Matuliene 1999]
- claret motor protein; Drosophila melanogaster [Walker 1990]
- GhKCH1; Gossypium hirsutum [Preuss 2004]
- HSET (minus-end-directed microtubule motor); Homo sapiens [Cai 2009]
- Kar3; Saccharomyces sp., Saccharomyces cerevisiae [Endow 1995, Kuriyama 1995, Song 1996, Endow 1994, Middleton 1994, Matuliene 1999, Mackey 2004, Chu 2005, Hou 2010, Chen 2012]
- KAR3-encoded kinesin; Saccharomyces cerevisiae [Middleton 1994]
- Kar3-like kinesin; Eremothecium gossypii [Duan 2012]
- Kar3Vik1; Saccharomyces cerevisiae [Chen 2012]
- KIF18A; Homo sapiens [Locke 2017]
- KIFC3; Mus musculus, Homo sapiens [Noda 2001, Dietrich 2013]
- KIFC5A (a C-terminal motor, which belongs to a family of kinesins that move toward the minus end of the microtubules); Rattus norvegicus [Friedman 2008]
- kinesin; Rattus norvegicus [Friedman 2008]
- kinesin Kar3Cik1 ATPase (a kinesin-14); Saccharomyces cerevisiae [Chen 2011]
- kinesin-14; Schizosaccharomyces pombe, Homo sapiens, Xenopus laevis, Drosophila melanogaster, Saccharomyces cerevisiae, Rattus norvegicus [Furuta 2008, Cai 2009, Braun 2009, Szczesna 2012, Hentrich 2010, Chen 2012, Yamagishi 2016]
- kinesin-14 Ncd; Drosophila melanogaster [Heuston 2010, Szczesna 2012]
- kinesin-14 Ncd (Ncd, non-claret disjunctional is an often studied minus-end-directed motor in Drosophila melanogaster); Drosophila melanogaster [Kocik 2009]
- kinesin-8; Homo sapiens [Locke 2017]
- KLP-15; Caenorhabditis elegans [Robin 2005]
- Klp2; Schizosaccharomyces pombe [Braun 2009]
- klpA; Aspergillus sp. [Kuriyama 1995]
- MC1 (dimeric ncd); Drosophila melanogaster [Mackey 2000]
- MC6 (monomeric ncd); Drosophila melanogaster [Mackey 2000]
- microtubule minus-end-directed kinesin-14; Saccharomyces cerevisiae [Chen 2012]
- minnus-end nonclaret disjunctional kinesin; Drosophila sp. (in: flies) [Song 1996]
- minus end-directed kinesin-like motor protein; Cricetulus griseus, Neurospora crassa [Kuriyama 1995, Henningsen 1997]
- minus-end nonclaret disjunctional kinesin; Drosophila sp. (in: flies) [Song 1996]
- MT minus-end-directed non claret disjunctional; Drosophila sp. (in: flies) [Crevel 1996]
- ncd; Drosophila sp. (in: flies), Drosophila melanogaster, Doryteuthis pealeii, Neurospora crassa [Endow 1995, Kuriyama 1995, Song 1996, McDonald 1990, Endow 1994, Lombillo 1995, Walker 1995, Shimizu 1995, Crevel 1996, Henningsen 1997, Sablin 1998, Matuliene 1999, Mackey 2000, Yun 2003, Goshima 2005, Szczesna 2012]
- non-claret disjunctional; Drosophila melanogaster [Szczesna 2012]
- Pkl1 (Pkl1 is a slow, minus end-directed microtubule motor); Schizosaccharomyces pombe [Furuta 2008]
- XCTK2; Xenopus laevis [Hentrich 2010]
- XCTK2 (minus-end-directed microtubule motor); Xenopus laevis [Cai 2009]

References:
[Endow 1995] Endow, S.A. Determinants of motor polarity in the kinesin proteins (1995), Biophys. J., 68, 271S-274S.
[Kuriyama 1995] Kuriyama, R.; Kofron, M.; Essner, R.; Kato, T.; Dragas-Granoic, S.; Omoto, C.K.; Khodjakov, A. Characterization of a minus end-directed kinesin-like motor protein from cultured mammalian cells (1995), J. Cell Biol., 129, 1049-1059.
[Song 1996] Song, H.; Endow, S.A. Binding sites on microtubules of kinesin motors of the same or opposite polarity (1996), Biochemistry, 35, 11203-11209.
[Lane 1999] Lane, J.D.; Allan, V.J. Microtubule-based endoplasmic reticulum motility in Xenopus laevis: activation of membrane-associated kinesin during development (1999), Mol. Biol., 10, 1909-1922.
[Walker 1990] Walker, R.A.; Salmon, E.D.; Endow, S.A. The Drosophila claret segregation protein is a minus-end directed motor molecule (1990), Nature, 347, 780-782.
[McDonald 1990] McDonald, H.B.; Stewart, R.J.; Goldstein, L.S. The kinesin-like ncd protein of Drosophila is a minus end-directed microtubule motor (1990), Cell, 63, 1159-1165.
[Endow 1994] Endow, S.A.; Kang, S.J.; Satterwhite, L.L.; Rose, M.D.; Skeen, V.P.; Salmon, E.D. Yeast Kar3 is a minus-end microtubule motor protein that destabilizes microtubules preferentially at the minus ends (1994), EMBO J., 13, 2708-2713.
[Middleton 1994] Middleton, K.; Carbon, J. KAR3-encoded kinesin is a minus-end-directed motor that functions with centromere binding proteins (CBF3) on an in vitro yeast kinetochore (1994), Proc. Natl. Acad. Sci. USA, 91, 7212-7216.
[Lombillo 1995] Lombillo, V.A.; Stewart, R.J.; McIntosh, J.R. Minus-end-directed motion of kinesin-coated microspheres driven by microtubule depolymerization (1995), Nature, 373, 161-164.
[Walker 1995] Walker, R.A. Ncd and kinesin motor domains interact with both alpha- and beta-tubulin (1995), Proc. Natl. Acad. Sci. USA, 92, 5960-5964.
[Shimizu 1995] Shimizu, T.; Toyoshima, Y.Y.; Edamatsu, M.; Vale, R.D. Comparison of the motile and enzymatic properties of two microtubule minus-end-directed motors, ncd and cytoplasmic dynein (1995), Biochemistry, 34, 1575-1582.
[Thrower 1995] Thrower, D.A.; Jordan, M.A.; Schaar, B.T.; Yen, T.J.; Wilson, L. Mitotic HeLa cells contain a CENP-E-associated minus end-directed microtubule motor (1995), EMBO J., 14, 918-926.
[Crevel 1996] Crevel, I.M.; Lockhart, A.; Cross, R.A. Weak and strong states of kinesin and ncd (1996), J. Mol. Biol., 257, 66-76.
[Blocker 1997] Blocker, A.; Severin, F.F.; Burkhardt, J.K.; Bingham, J.B.; Yu, H.; Olivo, J.C.; Schroer, T.A.; Hyman, A.A.; Griffiths, G. Molecular requirements for bi-directional movement of phagosomes along microtubules (1997), J. Cell Biol., 137, 113-129.
[Sharp 1997] Sharp, D.J.; Kuriyama, R.; Essner, R.; Baas, P.W. Expression of a minus-end-directed motor protein induces Sf9 cells to form axon-like processes with uniform microtubule polarity orientation (1997), J. Cell Sci., 110, 2373-2380.
[Henningsen 1997] Henningsen, U.; Schliwa, M. Reversal in the direction of movement of a molecular motor (1997), Nature, 389, 93-96.
[Sablin 1998] Sablin, E.P.; Case, R.B.; Dai, S.C.; Hart, C.L.; Ruby, A.; Vale, R.D.; Fletterick, R.J. Direction determination in the minus-end-directed kinesin motor ncd (1998), Nature, 395, 813-816.
[Matuliene 1999] Matuliene, J.; Essner, R.; Ryu, J.; Hamaguchi, Y.; Baas, P.W.; Haraguchi, T.; Hiraoka, Y.; Kuriyama, R. Function of a minus-end-directed kinesin-like motor protein in mammalian cells (1999), J. Cell Sci., 112, 4041-4050.
[Kozielski 1999] Kozielski,F.; De Bonis, S.; Burmeister, W.P.; Cohen-Addad, C.; Wade, R.H. The crystal structure of the minis-end-directed microtubule motor protein ncd reveals variable dimer conformations (1999), Structure Fold. Des., 7, 1407-1416.
[Mackey 2000] Mackey, A.T.; Gilbert, S.P. Moving a microtubule may require two heads: a kinetic investigation of monomeric Ncd (2000), Biochemistry, 39, 1346-1355.
[Marcus 2002] Marcus, A.I.; Ambrose, J.C.; Blickley, L.; Hancock, W.O.; Cyr, R.J. Arabidopsis thaliana protein, ATK1, is a minus-end directed kinesin that exhibits non-processive movement (2002), Cell Motil. Cytoskeleton, 52, 144-150.
[Yun 2003] Yun, M.; Bronner, C.E.; Park, C.G.; Cha, S.S.; Park, H.W.; Endow, S.A. Rotation of the stalk/neck and one head in a new crystal structure of the kinesin motor protein, Ncd (2003), EMBO J., 22, 5382-5389.
[Mackey 2004] Mackey, A.T.; Sproul, L.R.; Sontag, C.A.; Satterwhite, L.L.; Correia, J.J.; Gilbert, S.P. Mechanistic analysis of the Saccharomyces cerevisiae kinesin Kar3 (2004), J. Biol. Chem., 279, 51354-51361.
[Noda 2001] Noda, Y.; Okada, Y.; Saito, N.; Setou, M.; Xu, Y.; Zhang, Z.; Hirokawa, N. KIFC3, a microtubule minus end-directed motor for the apical transport of annexin XIIIb-associated Triton-insoluble membranes (2001), J. Cell Biol., 155, 77-88.
[Khodjakov 2003] Khodjakov, A.; Copenagle, L.; Gordon, M.B.; Compton, D.A.; Kapoor, T.M. Minus-end capture of preformed kinetochore fibers contributes to spindle morphogenesis (2003), J. Cell Biol., 160, 671-683.
[Preuss 2004] Preuss, M.L.; Kovar, D.R.; Lee, Y.R.; Staiger, C.J.; Delmer, D.P.; Liu, B. A plant-specific kinesin binds to actin microfilaments and interacts with cortical microtubules in cotton fibers (2004), Plant Physiol., 136, 3945-3955.
[Robin 2005] Robin, G.; DeBonis, S.; Dornier, A.; Cappello, G.; Ebel, C.; Wade, R.H.; Thierry-Mieg, D.; Kozielski, F. Essential kinesins: characterization of Caenorhabditis elegans KLP-15 (2005), Biochemistry, 44, 6526-6536.
[Chu 2005] Chu, H.M.; Yun, M.; Anderson, D.E.; Sage, H.; Park, H.W.; Endow, S.A. Kar3 interaction with Cik1 alters motor structure and function (2005), EMBO J., 24, 3214-3223.
[Goshima 2005] Goshima, G.; Nedelec, F.; Vale, R.D. Mechanisms for focusing mitotic spindle poles by minus end-directed motor proteins (2005), J. Cell Biol., 171, 229-240.
[Ito 2006] Ito, M.; Morii, H.; Shimizu, T.; Tanokura, M. Coiled coil in the stalk region of ncd motor protein is nonlocally sustained (2006), Biochemistry, 45, 3315-3324.
[Hirose 2006] Hirose, K.; Akimaru, E.; Akiba, T.; Endow, S.A.; Amos, L.A. Large conformational changes in a kinesin motor catalyzed by interaction with microtubules (2006), Mol. Cell, 23, 913-923.
[Endres 2006] Endres, N.F.; Yoshioka, C.; Milligan, R.A.; Vale, R.D. A lever-arm rotation drives motility of the minus-end-directed kinesin Ncd (2006), Nature, 439, 875-878.
[Friedman 2008] Friedman, M.A.; Zeiger, E.; Marroni, D.E.; Sickles, D.W. Inhibition of rat testicular nuclear kinesins (krp2; KIFC5A) by acrylamide as a basis for establishing a genotoxicity threshold (2008), J. Agric. Food Chem., 56, 6024-6030.
[Furuta 2008] Furuta, K.; Edamatsu, M.; Maeda, Y.; Toyoshima, Y.Y. Diffusion and directed movement: in vitro motile properties of fission yeast kinesin-14 Pkl1 (2008), J. Biol. Chem., 283, 36465-36473.
[Cai 2009] Cai, S.; Weaver, L.N.; Ems-McClung, S.C.; Walczak, C.E. Kinesin-14 family proteins HSET/XCTK2 control spindle length by cross-linking and sliding microtubules (2009), Mol. Biol. Cell, 20, 1348-1359.
[Braun 2009] Braun, M.; Drummond, D.R.; Cross, R.A.; McAinsh, A.D. The kinesin-14 Klp2 organizes microtubules into parallel bundles by an ATP-dependent sorting mechanism (2009), Nat. Cell Biol., 11, 724-730.
[Kocik 2009] Kocik, E.; Skowronek, K.J.; Kasprzak, A.A. Interactions between subunits in heterodimeric Ncd molecules (2009), J. Biol. Chem., 284, 35735-35745.
[Hou 2010] Hou, R.; Wang, Z. A coordinated molecular fishing mechanism in heterodimeric kinesin (2010), Phys. Biol., 7, 036003.
[Heuston 2010] Heuston, E.; Bronner, C.E.; Kull, F.J.; Endow, S.A. A kinesin motor in a force-producing conformation (2010), BMC Struct. Biol., 10, 19.
[Szczesna 2012] Szczesna, E.; Kasprzak, A.A. The C-terminus of kinesin-14 Ncd is a crucial component of the force generating mechanism (2012), FEBS Lett., 586, 854-858.
[Chen 2011] Chen, C.J.; Rayment, I.; Gilbert, S.P. Kinesin Kar3Cik1 ATPase pathway for microtubule cross-linking (2011), J. Biol. Chem., 286, 29261-29272.
[Hentrich 2010] Hentrich, C.; Surrey, T. Microtubule organization by the antagonistic mitotic motors kinesin-5 and kinesin-14 (2010), J. Cell Biol., 189, 465-480.
[Duan 2012] Duan, D.; Hnatchuk, D.; Brenner, J.; Davis, D.; Allingham, J. Crystal structure of the Kar3-like kinesin motor domain from the filamentous fungus Ashbya gossypii (2012), Proteins Struct. Funct. Bioinform., 80, 1016-1027.
[Dietrich 2013] Dietrich, D.; Seiler, F.; Essmann, F.; Dodt, G. Identification of the kinesin KifC3 as a new player for positioning of peroxisomes and other organelles in mammalian cells (2013), Biochim. Biophys. Acta, 1833, 3013-3024.
[Chen 2012] Chen, C.J.; Porche, K.; Rayment, I.; Gilbert, S.P. The ATPase pathway that drives the kinesin-14 Kar3Vik1 powerstroke (2012), J. Biol. Chem., 287, 36673-36682.
[Locke 2017] Locke, J.; Joseph, A.P.; Pena, A.; Moeckel, M.M.; Mayer, T.U.; Topf, M.; Moores, C.A. Structural basis of human kinesin-8 function and inhibition (2017), Proc. Natl. Acad. Sci. USA, 114, E9539-E9548 .
[Yamagishi 2016] Yamagishi, M.; Shigematsu, H.; Yokoyama, T.; Kikkawa, M.; Sugawa, M.; Aoki, M.; Shirouzu, M.; Yajima, J.; Nitta, R. Structural basis of backwards motion in kinesin-1-kinesin-14 chimera implication for kinesin-14 motility (2016), Structure, 24, 1322-1334 .